# Chemokine signaling
KEGG network variation map nt06533, Homo sapiens
Category: Pathway view; Immune system

Members
  CXCR4-GNAQ-PLCB/G signaling pathway (N01765): CXCL12 -> CXCR4 -> GNAQ -> (PLCB,PLCG)
  HIV gp120 to CXCR4-GNAQ-PLCB/G-calcineurin (N00432): Env -> (CXCR4,CCR5) -> GNAQ
  HCMV US28 to GNAQ-PLCB/G-calcineurin signaling pathway (N00402): US28 -> GNAQ
  HCMV UL33 to GNAQ-PLCB/G-calcineurin signaling pathway (N00407): UL33 -> (GNAQ,GNA11)
  CX3CR1-GNAI-AC signaling pathway (N01766): CX3CL1 -> CX3CR1 -> GNAI -| ADCY
  HCMV US28 to GNAI-AC-PKA signaling pathway (N00404): US28 -> (GNAI,GNAO)
  HCMV UL33 to GNAI-AC-PKA signaling pathway (N00412): UL33 -> (GNAI,GNAO)
  CXCR4-GNAI-Src signaling pathway (N01767): CXCL12 -> CXCR4 -> GNAI -> Src
  HIV gp120 to CXCR4-GNAI-PI3K-BAD signaling pathway (N00431): Env -> (CXCR4,CCR5) -> GNAI
  CXCR4-GNA12/13 signaling pathway (N01768): CXCL12 -> CXCR4 -> GNA12/13 -> (ARHGEF12,ARHGEF1)
  HCMV US28 to GNA12/13-Rho signaling pathway (N00406): (CCL2/3/4/5,CX3CL1) -> US28 -> GNA12/13
  CCR/CXCR-GNB/G-PI3K signaling pathway (N01746): (CC,CXC) -> (CCR,CXCR) -> GNB/G -> PI3Kgamma
  HCMV vCXCL to CXCR-GNB/G-PI3K-AKT signaling pathway (N00427): vCXCL1 -> CXCR2
  KSHV vCCL1/2/3 to CCR signaling pathway (N00462): (vCCL1,vCCL2,vCCL3) -> (CCR3,CCR4,CCR8)
  KSHV vCCL2 to CCR signaling pathway (N00212): vCCL2 -| (CCR1,CCR5)
  KSHV vGPCR to GNB/G-ERK signaling pathway (N00157): vGPCR -> GNB/G
  CCR5-GNB/G-PLCB/G signaling pathway (N01769): CCL5 -> CCR5 -> GNB/G -> PLCB
  HCMV UL22A to CCR5-GNB/G-PLCB/G-PKC signaling pathway (N00429): UL22A -| CCL5
  HCMV UL33 to GNB/G-Rho signaling pathway (N00409): UL33 -> GNB/G
  CCR2-GNB/G-PI3K signaling pathway (N01770): CCL2 -> CCR2 -> GNB/G -> PI3K
  HCMV US28 to GNB/G-PI3K-NFKB signaling pathway (N00400): US28 -> GNB/G
  CXCR4-GNB/G signaling pathway (N01771): CXCL12 -> CXCR4 -> GNB/G
  HIV gp120 to CXCR4-GNB/G-RAC signaling pathway (N00434): Env -> (CXCR4,CCR5) -> GNB/G

Cross-references
  PATH: hsa04062
